Caption: Anaerobic metabolism of P. aeruginosa biofilms under oxygen-limited conditions. Two primary anaerobic metabolic pathways are shown: anaerobic respiration and fermentation. Anaerobic respiration mainly involves denitrification pathways utilizing nitrate and phenazine to maintain cellular redox balance. Fermentation includes the arginine and pyruvate fermentation pathways, which generate ATP to sustain bacterial survival. (A) Reduction of nitrate, nitrite, nitric oxide, and nitrous oxide by nitrate reductase, nitrite reductase, nitric oxide reductase, and nitrous oxide reductase, respectively. (B) Electron transfer cycle of phenazine within biofilm. Cells are represented as rods, phenazine as blue hexagons, electrons as white circles, and oxygen concentration is depicted by the blue background. (C) Arginine deiminase (ADI) pathway. Key enzymes include arginine deiminase (ADI), ornithine carbamoyltransferase (OTC), and carbamate kinase (CK). (D) Pyruvate fermentation pathway. Key enzymes include lactate dehydrogenase (Ldh), alcohol dehydrogenase (Adh), phosphate acetyltransferase (Pta), and acetate kinase (AckA). Created with BioRender.com
Paper: The adaptability of Pseudomonas aeruginosa biofilm in oxygen-limited environments. Ling Ren, et al. Front Cell Infect Microbiol. 2025;15(NA). PMC12491237, F2
Pathway figure: Anaerobic metabolism of P
